Organism: Rhodopseudomonas palustris (strain BisB18)

Sub-pathway: isopentenyl diphosphate from 1-deoxy-D-xylulose 5-phosphate
Step 1 of 6: 1-deoxy-D-xylulose 5-phosphate reductoisomerase, gene dxr (RPC_2442), UniProt Q215E3, EC 1.1.1.267
  1-deoxy-D-xylulose 5-phosphate + NADPH + H(+) => 2-C-methyl-D-erythritol 4-phosphate + NADP(+) [RHEA:13717]
  Cofactors: Mg(2+), Mn(2+)
  Evidence for the pathway: by sequence model
Step 2 of 6: Bifunctional enzyme IspD/IspF, gene ispDF (RPC_2575), UniProt Q214R1, EC 2.7.7.60, 4.6.1.12
  2-C-methyl-D-erythritol 4-phosphate + CTP + H(+) = 4-CDP-2-C-methyl-D-erythritol + diphosphate [RHEA:13429]
  4-CDP-2-C-methyl-D-erythritol 2-phosphate = 2-C-methyl-D-erythritol 2,4-cyclic diphosphate + CMP [RHEA:23864]
  Cofactors: a divalent metal cation
  Evidence for the pathway: by sequence model
Step 3 of 6: 4-diphosphocytidyl-2-C-methyl-D-erythritol kinase, gene ispE (RPC_4356), UniProt Q20YA7, EC 2.7.1.148
  4-CDP-2-C-methyl-D-erythritol + ATP = 4-CDP-2-C-methyl-D-erythritol 2-phosphate + ADP + H(+) [RHEA:18437]
  Function: Catalyzes the phosphorylation of the position 2 hydroxy group of 4-diphosphocytidyl-2C-methyl-D-erythritol.
  Evidence for the pathway: by sequence model
Step 4 of 6: Bifunctional enzyme IspD/IspF, gene ispDF (RPC_2575), UniProt Q214R1, EC 2.7.7.60, 4.6.1.12
  2-C-methyl-D-erythritol 4-phosphate + CTP + H(+) = 4-CDP-2-C-methyl-D-erythritol + diphosphate [RHEA:13429]
  4-CDP-2-C-methyl-D-erythritol 2-phosphate = 2-C-methyl-D-erythritol 2,4-cyclic diphosphate + CMP [RHEA:23864]
  Cofactors: a divalent metal cation
  Function: Bifunctional enzyme that catalyzes the formation of 4-diphosphocytidyl-2-C-methyl-D-erythritol from CTP and 2-C-methyl-D-erythritol 4-phosphate (MEP) (IspD), and catalyzes the conversion of 4-diphosphocytidyl-2-C-methyl-D-erythritol 2-phosphate (CDP-ME2P) to 2-C-methyl-D-erythritol 2,4-cyclodiphosphate (ME-CPP) with a corresponding release of cytidine 5-monophosphate (CMP) (IspF).
  Evidence for the pathway: by sequence model
Step 5 of 6: 4-hydroxy-3-methylbut-2-en-1-yl diphosphate synthase (flavodoxin), gene ispG (RPC_0491), UniProt Q21C20, EC 1.17.7.3
  (2E)-4-hydroxy-3-methylbut-2-enyl diphosphate + oxidized [flavodoxin] + H2O + 2 H(+) = 2-C-methyl-D-erythritol 2,4-cyclic diphosphate + reduced [flavodoxin] [RHEA:43604]
  Cofactors: [4Fe-4S] cluster
  Evidence for the pathway: by sequence model

Pathway: isopentenyl diphosphate biosynthesis via DXP pathway (isoprenoid biosynthesis) in Rhodopseudomonas palustris (strain BisB18).
